MNXR160108: Short O-antigen polysaccharide consisting of 15 repeat units group O:7 to lipopolysaccharide ligase

Reaction: Periplasmic lipopolysaccharide group O:7 with a short O antigen polysaccharide + undecaprenyl diphosphate = Periplasmic O antigen group O:7 polysaccharide with a short chain length (15 repeat units) + Core oligosaccharide lipid A
Not balanced or not checked.

The same reaction in each source database:
- BiGG OA7LST (Short O-antigen polysaccharide consisting of 15 repeat units group O:7 to lipopolysaccharide ligase): H+ + Undecaprenyl diphosphate + Periplasmic lipopolysaccharide group O:7 with a short O antigen polysaccharide = Core oligosaccharide lipid A + Periplasmic O antigen group O:7 polysaccharide with a short chain length (15 repeat units)
